L-serine biosynthesis in Bacillus cereus (strain ATCC 14579 / DSM 31 / CCUG 7414 / JCM 2152 / NBRC 15305 / NCIMB 9373 / NCTC 2599 / NRRL B-3711)

Class: Amino-acid biosynthesis

Sub-pathway: L-serine from 3-phospho-D-glycerate
Step 2 of 3: Phosphoserine aminotransferase, gene serC (BC_3249), UniProt Q81BC0, EC 2.6.1.52
  O-phospho-L-serine + 2-oxoglutarate = 3-phosphooxypyruvate + L-glutamate [RHEA:14329]
  4-(phosphooxy)-L-threonine + 2-oxoglutarate = (R)-3-hydroxy-2-oxo-4-phosphooxybutanoate + L-glutamate [RHEA:16573]
  Cofactors: pyridoxal 5'-phosphate
  Location: Cytoplasm
  Function: Catalyzes the reversible conversion of 3-phosphohydroxypyruvate to phosphoserine and of 3-hydroxy-2-oxo-4-phosphonooxybutanoate to phosphohydroxythreonine.
  Evidence for the pathway: by sequence model
